# pabB-nudL

Organism: Escherichia coli K-12 MG1655
Source: RegulonDB 14.5
Location: 1894805-1896748, forward strand
Promoter sequences: the transcription start is the capital letter

Genes in order:
1. pabB (b1812): aminodeoxychorismate synthase subunit 1
2. nudL (b1813): putative NUDIX hydrolase with low 3-phosphohydroxypyruvate phosphatase activity

Transcription units:
- pabB, nudL. Weak evidence.
